anticoagulation factor II, Agkistrodon acutus
organism not stated, Comparative Toxicogenomics Database, MeSH C432745

Interactions in context:
- anticoagulation factor II, Agkistrodon acutus binds to and results in decreased activity of F10 protein modified form (PMID 19723511)
- Calcium promotes the reaction [anticoagulation factor II, Agkistrodon acutus binds to and results in decreased activity of F10 protein modified form] (PMID 19723511)
